A compound

Properties
  Formula: C27H31O16
  Exact mass: 611.1612
  Mol weight: 611.52

Reactions
  1-O-Vanilloyl-beta-D-glucose + Cyanidin 3-O-glucoside <=> Vanillate + this compound (R10259, EC 2.4.1.300)

Pathways
  Anthocyanin biosynthesis (map00942)

Classification
  Lipids > PK  Polyketides > PK12 Flavonoids > PK1201 Anthocyanidins
  Dietary phytochemicals [br08012.html] > Flavonoids

This compound is Cyanidin 3,7-di-O-beta-D-glucoside.
KEGG compound C20469

Cross-references
  PubChem: 163312206
  LIPIDMAPS: LMPK12010120
